Gintonin-mediated stimulations of donepezil permeability into brain
Gintonin facilitates brain delivery of donepezil, a therapeutic drug for Alzheimer disease, through lysophosphatidic acid 1/3 and vascular endothelial growth factor receptors. Sun-Hye Choi, et al. J Ginseng Res. 2021 Mar;45(2):264-272. PMC8020287, F7

Schematic illustration of gintonin-mediated stimulations of donepezil permeability into brain. Gintonin-mediated stimulations of donepezil permeability into brain might include two signaling pathways. One possibility is that activation of LPA1/3 receptors by gintonin induces morphological changes of brain microvessel endothelial cells through Gα12/13-Rho-associated kinase morphological changes signaling pathway that is coupled to increases in brain permeability to donepezil, as shown in a previous report []. The other is through the VEGF. The activations of LPA1/3 receptors by gintonin is coupled to an increase in VEGF synthesis and release from brain microvessel endothelial cells through the Gαq/11-phospholipase C (PLC)-Ca2+signaling pathway. Released VEGFs increase brain permeability, as indicated in previous reports [,]. VEGF, vascular endothelial growth factor.
